Defective SLC12A1 causes Bartter syndrome 1 (BS1)

Organism: Homo sapiens
Source: Reactome R-HSA-5619104

The solute carrier family 12 member 1 (SLC12A1, NKCC2) is a kidney-specific, membrane-bound protein that cotransports two Cl- ions electroneutrally into cells with a Na+ ion and a K+ ion and plays a vital role in the regulation of ionic balance and cell volume. Defects in SLC12A1 can cause Bartter’s syndrome (BS1; MIM:601678), an autosomal-recessive disease salt-wasting disorder characterised by renal tubular hypokalaemia, metabolic alkalosis and hypercalciuria. Clinical features present in infancy and include muscle weakness, anorexia, polydipsia, polyuria, failure to thrive and mental and growth retardation (Favero et al. 2011, Gagnon & Delpire 2013).
PMID: 23325410, 22142744

Parent pathway: SLC transporter disorders

Steps:

Step 1: Defective SLC12A1 does not cotransport Na+, K+, 2Cl- from extracellular region to cytosol
Failed reaction: it does not take place, and no products form. Normal inputs: Na+ + K+ + 2 Cl-
Takes place in: extracellular region
Defective catalyst: SLC12A1 mutants [plasma membrane], lacking its normal sodium:potassium:chloride symporter activity
The solute carrier family 12 member 1 (SLC12A1, NKCC2) is a kidney-specific, membrane-bound protein that cotransports two Cl- ions electroneutrally into cells with a Na+ ion and a K+ ion and plays a vital role in the regulation of ionic balance and cell volume. Defects in SLC12A1 can cause Bartter’s syndrome (BS1; MIM:601678), an autosomal-recessive disease salt-wasting disorder characterised by renal tubular hypokalaemia, metabolic alkalosis and hypercalciuria. Clinical features present in infancy and include muscle weakness, anorexia, polydipsia, polyuria, failure to thrive and mental and growth retardation.
Loss-of-function defects in SLC12A1 that cause BS1 include D648N, V272F (Simon et al. 1996), R302Q, G319R (Vargas-Poussou et al. 1998), W625X (Kurtz et al. 1997) and Y998* (Vargas-Poussou et al. 1998).
Where:
  SLC12A1 mutants = any of SLC12A1 D648N, SLC12A1 G319R, SLC12A1 R302Q, SLC12A1 V278F, SLC12A1 W625*, SLC12A1 Y998*
PMID: 8640224, 9355073, 9585600

Participating genes (1): SLC12A1